# Adult tissues
Organism: Homo sapiens
Source: UniProt tissue, tissue

Members (82):
AASDH, ADAMTS10, ADGRV1, AIDA, AKT3, ASCL3, BCL2L10, BIRC2, CBFA2T2, CCDC22, CD2AP, CDC5L, CDS1, CHD7, CHST3, CLPB, CRLF3, CYP2W1, DAG1, DCLK1, DGCR6L, DHFR, DPPA2, DYM, ETS1, FAM50A, FOXK1, FZD8, GATAD2A, GK, GLIPR1, GPAA1, GPC6, GRB10, GREB1L, HHIP, HMG20B, IQCB1, LRP6, MLXIP, MN1, MPZL2, NANOS1, NAP1L4, NF2, NOTCH3, NRP1, NTF4, NUP107, NUP133
OTOGL, PIWIL1, PKN3, POMK, POU5F1, PRCC, PRRX1, RLF, RNF8, RRP1, SAMD4B, SCML1, SEMA6C, SIPA1, SLC22A16, SLC30A9, SNX14, SOX7, SUFU, TAF15, TFE3, TMPRSS9, TPBG, TSC22D1, TSSC4, TTC28, ULK3, USH2A, USP9X, USP9Y, VSIG4, ZBTB21